Reactions and enzymes of one metabolic pathway
- initiation-specific alpha-1,6-mannosyltransferase (EC 2.4.1.232) [Saccharomyces cerevisiae S288C OCH1]: GDP-alpha-D-mannose + Man8(GlcNAc)2-[protein] (isomer 8A1,2,3B1,3) = Man9GlcNAc2-[protein]  (isomer 9A1,2,3,4B1,3) + GDP + H+
   note: natural substrates, generic, protein
   ids: MetaCyc 2.4.1.232-RXN
-  (EC 2.4.1): GDP-alpha-D-mannose + Man9GlcNAc2-[protein]  (isomer 9A1,2,3,4B1,3) = Man10GlcNAc2-[protein]  (isomer 10A1,2,3,4B1,3,4) + GDP + H+
   note: natural substrates, generic, protein
   ids: MetaCyc RXN-22685
-  (EC 2.4.1): GDP-alpha-D-mannose + Man10GlcNAc2-[protein]  (isomer 10A1,2,3,4B1,3,4) = Man11GlcNAc2-[protein]  (isomer 11A1,2,3,4B1,3,4C3) + GDP + H+
   note: natural substrates, generic, protein
   ids: MetaCyc RXN-22686
Gene names in square brackets are Swiss-Prot proteins with that EC number.

Pathway: protein N-glycosylation processing of proteins targeted for retention in cellular organelles (cis-Golgi, yeast) (MetaCyc pathway; reactions matched in BKMS-react)